# Interleukin-4 receptor type I
Class: catalytic receptor
Family: IL-2 receptor family
Subunits: Interleukin-4 receptor subunit α|Interleukin-2 receptor subunit γ

Ligands:
Endogenous: IL-4 [IL4] (agonist; human)